Organism: Chloroflexus sp. Y-400-fl
Source: RegPrecise 3
Regulator type: RNA regulatory element
Size: 11 genes in 4 operons
Method: comparative genomics reconstruction; positions are relative to the first gene's start codon

Regulated operons:
Operon tenA
  Element: GTGTTCCGTAGGGGC... at -193 (score 56.2)
  tenA (Chy400_0862): Thiaminase II (EC 3.5.99.2)
Operon COG0011-thiX-thiY-thiZ
  Element: TACGCGCTGCCAGGG... at -197 (score 67.7)
  COG0011 (Chy400_0456): Cytoplasmic thiamin-binding component of thiamin ABC transporter, COG0011 family
  thiX (Chy400_0455): Hydroxymethylpyrimidine ABC transporter, transmembrane component
  thiY (Chy400_0454): Hydroxymethylpyrimidine ABC transporter, substrate-binding component
  thiZ (Chy400_0453): Hydroxymethylpyrimidine ABC transporter, ATPase component
Operon thiM-thiE-thiD
  Element: ACTAATAAGCCAGGG... at -228 (score 61.8)
  thiM (Chy400_0401): Hydroxyethylthiazole kinase (EC 2.7.1.50)
  thiE (Chy400_0400): Thiamin-phosphate pyrophosphorylase (EC 2.5.1.3)
  thiD (Chy400_0399): Phosphomethylpyrimidine kinase (EC 2.7.4.7)
Operon cytX-thiW-ecfAA-ecfT
  Element: ACAGCGTGTATGAGG... at -202 (score 59.2)
  cytX (Chy400_0859): Predicted hydroxymethylpyrimidine transporter CytX
  thiW-ecfAA (Chy400_0858): Substrate-specific component ThiW of predicted thiazole ECF transporter/ ATPase component of general energizing module of ECF transporters / ATPase component of general energizing module of ECF transporters
  ecfT (Chy400_0857): Transmembrane component of general energizing module of ECF transporters

Regulon: TPP regulon
Biological process: Thiamine biosynthesis
Effector: Thiamine pyrophosphate
Regulator family: RF00059
Regulog: TPP - Chloroflexia
